Reaction: 2-oxo-3-sulfanylpropanoate + a reduced thioredoxin = hydrogen sulfide + H(+) + pyruvate + an oxidized thioredoxin
Mass and charge balanced.
Compounds:
- 2-oxo-3-sulfanylpropanoate (MNXM1214; chebi:57678), C3H3O3S, charge -1, SMILES O=C([O-])C(=O)CS
- a reduced thioredoxin (MNXM741335; metacycM:Red-Thioredoxin), C10H14N4O4S2*4, charge 0, SMILES [*]NC(CS)C(=O)NC([*])C(=O)NC([*])C(=O)NC(CS)C([*])=O
- hydrogen sulfide (MNXM1366460; chebi:29919), HS, charge -1, SMILES [H][S-]
- H(+) (MNXM1; mnx:PROTON), H, charge 1, SMILES [H+]
- pyruvate (MNXM23; chebi:15361), C3H3O3, charge -1, SMILES CC(=O)C(=O)[O-]
- an oxidized thioredoxin (MNXM729078; metacycM:Ox-Thioredoxin), C10H12N4O4S2*4, charge 0, SMILES [*]NC1CSSCC(C([*])=O)NC(=O)C([*])NC(=O)C([*])NC1=O

The same reaction in each source database:
- MetaCyc: 2-oxo-3-sulfanylpropanoate + a reduced thioredoxin => pyruvate + hydrogen sulfide + an oxidized thioredoxin

Names: 3-mercaptopyruvate sulfurtransferase
EC numbers: 2.8.1.2 (3-mercaptopyruvate sulfurtransferase)
Source identifiers: MetaCyc MERCAPYSTRANS-RXN
MetaNetX MNXR151712
